grxB
Escherichia coli K-12 MG1655, RegulonDB 14.5

Location: 1123407-1124054, reverse strand
Promoter sequences: the transcription start is the capital letter

Genes in order:
1. grxB (b1064): reduced glutaredoxin 2

Transcription units:
- grxB, from promoter grxBp (sigma70), start -49 from grxB, sequence tagccagaaacgcgccgcgcgtcgtttgcttgaacgcgacgcctgatttgatactcccccCtgactccttcatactgaaag; activated by ppGpp. Weak evidence.
